SynGO synapse annotation of Grik5
GO-CAM causal activity model. Organism: Rattus norvegicus.
Rationale: Figure 5. KA2 (Kainate receptor subunit) measured with western blot in pre- and post-synaptic fractions (note that while detected presynaptically, it was enriched in postsynaptic fraction). 8/9/2017 Pim - Experiments involve quantification of plasma membrane/surface levels of receptors via biotinylation assay. - Based on the known transmembrane topology of the protein, the "integral component of ... membrane" term was chosen.. Experimental description: Slices 400 lm thick were prepared from cortex and hippocampi of adult Wistar rats

Annotated activities:
1. activity of Grik5 [cell fractionation, immunodetection assay, qualitative western immunoblotting: PMID 16903873]
   occurs in: presynaptic membrane (part of cerebral cortex) [PMID 16903873]

Gene products: Grik5